Organism: Homo sapiens

Receptors in cell-cell communication lists:
NRXN1 (Neurexin-1): listed by Baccin 2019 (via LIANA), CellPhoneDB v5, CellTalkDB, Cellinker (via LIANA), ConnectomeDB2025, EMBRACE (via LIANA), ICELLNET v2, LIANA consensus, LRdb, NicheNet v1, NicheNet v2, OmniPath ligrecextra, Ramilowski 2015, connectomeDB2020, iTALK; Signaling by Neuroligin; ligand-receptor; plasma membrane ligand; inferred from the human pair; literature supported; stimulation; PMID 29100073, 22750515, 8576240, 14522992, 16242404, 18923512, 12796785
NRXN3 (Neurexin-3): listed by Baccin 2019 (via LIANA), CellPhoneDB v5, CellTalkDB, Cellinker (via LIANA), ConnectomeDB2025, EMBRACE (via LIANA), LIANA consensus, LRdb, NicheNet v1, NicheNet v2, OmniPath ligrecextra, Ramilowski 2015, connectomeDB2020, iTALK; Signaling by Neuroligin; ligand-receptor; plasma membrane ligand; inferred from the human pair; literature supported; stimulation; PMID 29100073, 8576240, 18923512
NRXN2 (Neurexin-2): listed by Baccin 2019 (via LIANA), CellPhoneDB v5, CellTalkDB, ConnectomeDB2025, EMBRACE (via LIANA), LIANA consensus, LRdb, NicheNet v1, NicheNet v2, OmniPath ligrecextra, Ramilowski 2015, connectomeDB2020, iTALK; Signaling by Neuroligin; ligand-receptor; plasma membrane ligand; inferred from the human pair; literature supported; predicted; stimulation; PMID 29100073, 7736595, 8576240, 18923512
A0A0A0MR89: listed by OmniPath ligrecextra; PMID 8576240
CNTNAP1 (Contactin-associated protein 1): listed by NicheNet v1; predicted

Ligand: NLGN1
Protein name: Neuroligin-1